Equation: an L-alpha-amino acid + O2 + H2O = a 2-oxocarboxylate + H2O2 + NH4(+)
Left side:
- an L-alpha-amino acid [L-α-amino acid zwitterion]: CHEBI:59869; formula C2H4NO2R, charge 0; SMILES *[C@H]([NH3+])C(=O)[O-]
- O2 [dioxygen]: CHEBI:15379; formula O2, charge 0; SMILES O=O
- H2O [water]: CHEBI:15377; formula H2O, charge 0; SMILES O
Right side:
- a 2-oxocarboxylate [2-oxo monocarboxylic acid anion]: CHEBI:35179; formula C2O3R, charge -1; SMILES [1*]C(=O)C(=O)[O-]
- H2O2 [hydrogen peroxide]: CHEBI:16240; formula H2O2, charge 0; SMILES OO
- NH4(+) [ammonium]: CHEBI:28938; formula H4N, charge 1; SMILES [NH4+]
Reaction SMILES (left to right): *[C@H]([NH3+])C(=O)[O-].O=O.[H]O[H]>>[1*]C(=O)C(=O)[O-].[H]OO[H].[H][N+]([H])([H])[H]
Status: approved, chemically balanced.
General form of 21 reaction(s):
- L-lysine + O2 + H2O = 6-amino-2-oxohexanoate + H2O2 + NH4(+) (RHEA:14437)
- L-aspartate + O2 + H2O = oxaloacetate + H2O2 + NH4(+) (RHEA:19025)
- L-glutamate + O2 + H2O = 2-oxoglutarate + H2O2 + NH4(+) (RHEA:20728)
- L-arginine + O2 + H2O = 5-guanidino-2-oxopentanoate + H2O2 + NH4(+) (RHEA:51404)
- L-leucine + O2 + H2O = 4-methyl-2-oxopentanoate + H2O2 + NH4(+) (RHEA:60996)
- L-asparagine + O2 + H2O = 2-oxosuccinamate + H2O2 + NH4(+) (RHEA:61224)
- L-histidine + O2 + H2O = 3-(imidazol-5-yl)pyruvate + H2O2 + NH4(+) (RHEA:61228)
- L-isoleucine + O2 + H2O = (S)-3-methyl-2-oxopentanoate + H2O2 + NH4(+) (RHEA:61232)
- L-methionine + O2 + H2O = 4-methylsulfanyl-2-oxobutanoate + H2O2 + NH4(+) (RHEA:61236)
- L-phenylalanine + O2 + H2O = 3-phenylpyruvate + H2O2 + NH4(+) (RHEA:61240)
- L-tryptophan + O2 + H2O = indole-3-pyruvate + H2O2 + NH4(+) (RHEA:61244)
- L-tyrosine + O2 + H2O = 3-(4-hydroxyphenyl)pyruvate + H2O2 + NH4(+) (RHEA:61248)
- L-valine + O2 + H2O = 3-methyl-2-oxobutanoate + H2O2 + NH4(+) (RHEA:61252)
- L-cysteine + O2 + H2O = 2-oxo-3-sulfanylpropanoate + H2O2 + NH4(+) (RHEA:61256)
- L-glutamine + O2 + H2O = 2-oxoglutaramate + H2O2 + NH4(+) (RHEA:61260)
- L-alanine + O2 + H2O = pyruvate + H2O2 + NH4(+) (RHEA:61264)
- L-2-aminohexanoate + O2 + H2O = 2-oxohexanoate + H2O2 + NH4(+) (RHEA:61268)
- L-2-aminopentanoate + O2 + H2O = 2-oxopentanoate + H2O2 + NH4(+) (RHEA:61272)
- L-ornithine + O2 + H2O = 5-amino-2-oxopentanoate + H2O2 + NH4(+) (RHEA:61276)
- L-cystine + O2 + H2O = (2R)-2-amino-2-carboxylatoethyl-disulfanyl-oxopropanoate + H2O2 + NH4(+) (RHEA:61284)
- L-serine + O2 + H2O = 3-hydroxypyruvate + H2O2 + NH4(+) (RHEA:61344)

Enzymes curated in Swiss-Prot (67 proteins, 62 organisms):
- Agkistrodon laticinctus (Broad-banded copperhead) (Agkistrodon contortrix laticinctus): (P0CC16; experimental; PMID:10441379)
- Amanita phalloides (Death cap): (D2KKB4; experimental; PMID:20121947)
- Aplysia californica (California sea hare): (Q6IWZ0; experimental; PMID:16155232, PMID:18852282, PMID:19130530)
- Aplysia dactylomela (Spotted sea hare): (P86163; experimental)
- Bothriechis schlegelii (Eyelash palm pitviper): (A0A024BTN9; experimental; PMID:24875315)
- Bothrops alternatus (Urutu) (Rhinocerophis alternatus): (P0DI86; experimental; PMID:15142548)
- Bothrops atrox (Barba amarilla) (Fer-de-lance): (P0CC17; experimental; PMID:18804547)
- Bothrops insularis (Golden lancehead) (Lachesis insularis): (P0DI87; experimental; PMID:17983639)
- Bothrops jararaca (Jararaca) (Bothrops jajaraca): (P0DI88; experimental; PMID:18346051, PMID:19101583)
- Bothrops jararacussu (Jararacussu): (P0DV78; experimental; PMID:28495622, PMID:30534149); (Q6TGQ9; experimental; PMID:22490662)
- Bothrops leucurus (Whitetail lancehead): (P0DI89; experimental; PMID:21539897)
- Bothrops marajoensis (Marajo lancehead): (P0CJ40; experimental; PMID:19944711)
- Bothrops mattogrossensis (Pitviper) (Bothrops neuwiedi mattogrossensis): (B3EWI9; experimental; PMID:22438972)
- Bothrops moojeni (Lance-headed viper) (Caissaca): (Q6TGQ8; experimental; PMID:17320169, PMID:30534149)
- Bothrops pauloensis (Neuwied's lancehead) (Bothrops neuwiedi pauloensis): (B5AR80; experimental; PMID:19135502)
- Bothrops pictus (Desert lancehead): (X2L4E2; experimental; PMID:29024770)
- Bothrops pirajai (Piraja's lancehead): (P0C2D1; experimental; PMID:16809041)
- Bungarus fasciatus (Banded krait) (Pseudoboa fasciata): (A8QL52; experimental; PMID:19393676)
- Calloselasma rhodostoma (Malayan pit viper) (Agkistrodon rhodostoma): (P81382; experimental; PMID:11248687, PMID:8080286)
- Cerastes cerastes (Horned desert viper): (P0DQH9; experimental; PMID:30647580); (X2JCV5; experimental; PMID:25009089)
- Crotalus adamanteus (Eastern diamondback rattlesnake): (F8S0Z5; by similarity); (O93364; experimental; PMID:6067195)
- Crotalus atrox (Western diamondback rattlesnake): (P56742; experimental; PMID:10727211, PMID:9083096)
- Crotalus durissus cumanensis (South American rattlesnake): (K9N7B7; experimental; PMID:23287728)
- Crotalus durissus terrificus (South American rattlesnake): (C0HJE7; experimental; PMID:26273287, PMID:31078582)
- Daboia russelii (Russel's viper) (Vipera russelii): (G8XQX1; experimental; PMID:21802487); (P0DI90; experimental; PMID:18384385); (P86535; experimental; PMID:18384385)
- Daboia siamensis (Eastern Russel's viper) (Daboia russelii siamensis): (Q4F867; experimental; PMID:19523971)
- Eristicophis macmahoni (Leaf-nosed viper): (P0C2D3; experimental; PMID:11368308)
- Gloydius blomhoffii (Mamushi) (Agkistrodon halys blomhoffi): (Q90W54; experimental; PMID:11341935)
- Gloydius halys (Chinese water mocassin) (Agkistrodon halys): (Q6STF1; experimental; PMID:15103157)
- Hebeloma cylindrosporum: (S4S6Z0; physiological direction left-to-right; experimental; PMID:30631897, PMID:32653636, PMID:32852125, PMID:33580695, PMID:34459552, PMID:39152524)
- Homo sapiens (Human): IL4I1 (Q96RQ9; physiological direction left-to-right; experimental; PMID:17356132, PMID:25767141, PMID:26673964, PMID:32818467, PMID:32866000)
- Lachesis muta (South American bushmaster): (J7H670; experimental; PMID:22963728)
- Macrovipera lebetinus (Levantine viper) (Vipera lebetina): (P81375; experimental; PMID:16828829)
- Micrurus mipartitus (Red-tailed coral snake): (A0A2U8QPE6; experimental; PMID:29900074, PMID:31129208)
- Mus musculus (Mouse): Il4i1 (O09046; physiological direction left-to-right; experimental; PMID:15383589)
- Naja atra (Chinese cobra): (A8QL58; experimental; PMID:18180850)
- Naja kaouthia (Monocled cobra) (Naja siamensis): (P0C2D4; experimental; PMID:1612186)
- Naja oxiana (Central Asian cobra) (Oxus cobra): (P0DI91; experimental; PMID:18294891)
- Ophiophagus hannah (King cobra) (Naja hannah): (P81383; experimental; PMID:17543361, PMID:2044840)
- Protobothrops flavoviridis (Habu) (Trimeresurus flavoviridis): (P0C2D5; experimental; PMID:12650671, PMID:9781840)
- Rhodococcus opacus (Nocardia opaca): (Q8VPD4; experimental)
- Trimeresurus purpureomaculatus (Mangrove pit viper) (Cryptelytrops purpureomaculatus): (P0DPS2; physiological direction left-to-right; experimental; PMID:29890640)
- Vipera berus berus (Common viper): (P0C2D7; experimental; PMID:16574513)
- Bacillus subtilis (strain 168): yobN (O34363)
- Bitis gabonica (Gaboon adder) (Gaboon viper): (Q6T627; by similarity)
- Bothrops cotiara (Cotiara) (Rhinocerophis cotiara): (P0DMG8; by similarity)
- Bothrops fonsecai (Fonseca's lancehead) (Rhinocerophis fonsecai): (P0DMG9; by similarity)
- Bungarus multicinctus (Many-banded krait): (A8QL51; by similarity)
- Deinagkistrodon acutus (Hundred-pace snake) (Agkistrodon acutus): (P0DI85; by similarity)
- Demansia vestigiata (Lesser black whip snake) (Demansia atra): (A6MFL0; by similarity)
- Dictyostelium discoideum (Social amoeba): DDB_G0291301 (Q54EW2)
- Echis ocellatus (Ocellated saw-scaled viper): (B5U6Y8; by similarity)
- Mus spretus (Western Mediterranean mouse) (Mus musculus spretus): Il4i1 (O08615; physiological direction left-to-right; by similarity)
- Neurospora crassa (strain ATCC 24698 / 74-OR23-1A / CBS 708.71 / DSM 1257 / FGSC 987): lox (P23623)
- Notechis scutatus scutatus (Eastern tiger snake) (Naja scutata scutata): (Q4JHE2; by similarity)
- Oxyuranus scutellatus scutellatus (Australian taipan) (Coastal taipan): (Q4JHE3; by similarity)
- Protobothrops mucrosquamatus (Taiwan habu) (Trimeresurus mucrosquamatus): (P0C2D6; by similarity)
- Pseudechis australis (Mulga snake) (King brown snake): (Q4JHE1)
- Siganus canaliculatus (White-spotted spinefoot) (Chaetodon canaliculatus): (P86810; by similarity)
- Sistrurus catenatus edwardsii (Desert massasauga) (Crotalophorus edwardsii): (B0VXW0; by similarity)
- Trimeresurus stejnegeri (Chinese green tree viper) (Viridovipera stejnegeri): (Q6WP39; by similarity)
- Vipera ammodytes ammodytes (Western sand viper): (P0DI84; by similarity)

Literature: PMID:39152524, PMID:9083096, PMID:10441379, PMID:6067195, PMID:4260304, PMID:10727211, PMID:17046020

Enzyme classification: EC 1.4.3.2, L-amino-acid oxidase
Gene Ontology function: GO:0001716 L-amino-acid oxidase activity
Cross-references: MetaCyc L-AMINO-ACID-OXIDASE-RXN; KEGG R01259
Rhea entry RHEA:13781.
